Tropifexor (USAN)
KEGG drug D11548

Properties:
* Formula: C29H25F4N3O5S
* Exact mass: 603.1451
* Mol weight: 603.59

Efficacy:
* Anti-inflammatory, Farnesoid X receptor (FXR) agonist

Targets:
* NR1H4 (FXR)

Pathways of the targets:
* Bile secretion (hsa04976)

Classification:
* Target-based classification of drugs > Nuclear receptors > Thyroid hormone like receptors > Liver X receptor like receptor > NR1H4 (FXR)

Comment:
* Treatment of non-alcoholic steatohepatitis

Cross-references:
* CAS: 1383816-29-2
* PubChem: 384585524
* PDB-CCD: GWF[PDBj]
